Signaling pathways of autophagy
Detrimental and Beneficial Effect of Autophagy and a Potential Therapeutic Target after Ischemic Stroke. Meng Wang, et al. Evid Based Complement Alternat Med. 2020;2020:8372647. PMC7924073, F1

Signaling pathways of autophagy. PI3K produces PIP3 after stimulation. PIP3 forms a docking site containing proteins PDK1 and Akt. When Akt is activated, TSC2 dissociates from TSC1, which improves GTP-Rheb activity and subsequently increases mTORC1 activity. Akt also activates mTORC1 by regulating PRAS40 activity. mTORC1 inhibits ULK1/2 complex activation, causing a decrease in autophagosomes. AMPK regulates the TSC2/TSC1 complex, activating autophagy in contrast to Akt. AMPK also phosphorylates RAPTOR to inhibit mTORC1 activity. AMPK is involved in the regulation of class III PI3K complexes. It modifies VPS34 affinity and phosphorylates Beclin 1 to promote autophagosome formation. HIF-1 can mediate BNIP3/BNIP3L to promote the separation of Beclin 1 from Bcl-2, thus allowing Beclin 1 to participate in autophagosome formation. HIF-1 is involved in the regulation of autophagy through ROS activation. In contrast, PPAR-γ enhances Bcl-2 overexpression and inhibits autophagy occurrences. In addition, HIF-1 and ROS can also activate autophagy by regulating the expression of tumor protein p53. NF-κB activates autophagy by inhibiting mTOR activity and promoting Beclin 1 expression. UPR initiated by endoplasmic reticulum stress can mediate autophagy through the PERK/eIF2α and Ire1/TRAF2/JNK signaling pathways. ROS can also regulate autophagy through the ER stress-mediated PERK pathway. Furthermore, accumulated ROS can induce Nrf2 and FOXO3 expression, subsequently activating p62 and LC3/BNIP3, respectively. Atg4 is regulated by ROS to promote autophagosome formation.

Candidate Homo sapiens genes, from OCR of the figure and alias matching: MLST8, MAPKAP1, MTOR, RICTOR, PRKAG2, PRKAA1, PRKAA2, PRKAB1, PRKAB2, PRKAG1, PRKAG3, TSC1, TSC2, EIF2AK3, TRAF2, CCDC177, SH2B3, PPARA, PPARG, PPARD, SLC5A5
